Reaction: H2O + Biotin amide <-> NH3 + Biotin (SABIO-RK)
Pathways: Nitrogen metabolism
KEGG Reaction: R01076